Relations of Homo sapiens DNM2 in HumanCyc, through Pathway Commons
The pairs below are inferred automatically from reactions and complexes. Any citations are for those, not for the pair itself.

DNM2 catalyses a step that follows the step catalysed by CA1; CA10; CA11; CA13; CA3; CA4; CA5A; CA5B; CA5BP1; CA6; CA7; CA8; CA9; CAT [PMID 10666617, 12872997]; NME1 [PMID 9924799]; NME2 [PMID 9924799]; NME2P1; NME3; NME4 [PMID 9098850]; NME5; NME6; NME7.
DNM2 catalyses a step that precedes the step catalysed by ATP5F1A [PMID 12110673]; ATP5F1B [PMID 12110673]; ATP5F1C [PMID 12110673]; ATP5F1D [PMID 12110673]; ATP5F1E [PMID 12110673]; ATP5MC1 [PMID 12110673]; ATP5MC2 [PMID 12110673]; ATP5MC3 [PMID 12110673]; ATP5ME [PMID 12110673]; ATP5MF [PMID 12110673]; ATP5MG [PMID 12110673]; ATP5PB [PMID 12110673]; ATP5PD [PMID 12110673]; ATP5PF [PMID 12110673]; ATP5PO [PMID 12110673]; ATP6V0A1 [PMID 9572882, 9916796, 10888887, 18157129, 18632794, 19113919]; ATP6V0B [PMID 9572882, 9916796, 10888887, 18157129, 18632794, 19113919]; ATP6V0C [PMID 9572882, 9916796, 10888887, 18157129, 18632794, 19113919]; ATP6V0D1 [PMID 9572882, 9916796, 10888887, 18157129, 18632794, 19113919]; ATP6V0E1 [PMID 9572882, 9916796, 10888887, 18157129, 18632794, 19113919]; ATP6V1A [PMID 9572882, 9916796, 10888887, 18157129, 18632794, 19113919]; ATP6V1B2 [PMID 9572882, 9916796, 10888887, 18157129, 18632794, 19113919]; ATP6V1C1 [PMID 9572882, 9916796, 10888887, 18157129, 18632794, 19113919]; ATP6V1D [PMID 9572882, 9916796, 10888887, 18157129, 18632794, 19113919]; ATP6V1E1 [PMID 9572882, 9916796, 10888887, 18157129, 18632794, 19113919].
DNM2 catalyses a step that precedes the step catalysed by ATP6V1F [PMID 9572882, 9916796, 10888887, 18157129, 18632794, 19113919]; ATP6V1G1 [PMID 9572882, 9916796, 10888887, 18157129, 18632794, 19113919]; ATP6V1H [PMID 9572882, 9916796, 10888887, 18157129, 18632794, 19113919]; ATPAF1 [PMID 12110673]; ATPAF2 [PMID 12110673]; CYBB; DUOX1; DUOX2; MT-ATP6 [PMID 12110673]; MT-ATP8 [PMID 12110673]; MTAP [PMID 8687427]; NME1 [PMID 9924799]; NME2 [PMID 9924799]; NME2P1; NME3; NME4 [PMID 9098850]; NME5; NME6; NME7; NOX1; NOX3; NOX4; NOX5; PHKA1; PHKA2.
DNM2 catalyses a step that precedes the step catalysed by PHKB; PHKG1; PHKG2; PNP [PMID 114517, 412851, 12180982]; PYGB [PMID 3346228]; PYGL [PMID 9536091]; PYGM [PMID 3466902]; VPS9D1 [PMID 12110673].
DNM2 controls consumption of GTP(4-); water.
DNM2 controls production of GDP(3-); hydrogenphosphate; hydron.